Compound: Uroporphyrinogen III
KEGG compound C01051

Properties
Formula: C40H44N4O16
Exact mass: 836.2752
Mol weight: 836.79

Reactions
Hydroxymethylbilane <=> Uroporphyrinogen III + H2O (R03165, EC 4.2.1.75)
2 S-Adenosyl-L-methionine + Uroporphyrinogen III <=> 2 S-Adenosyl-L-homocysteine + Precorrin 2 (R03194, EC 2.1.1.107)
Uroporphyrinogen III + Acceptor <=> Uroporphyrin III + 6 H+ + Reduced acceptor (R03195)
Uroporphyrinogen III <=> Coproporphyrinogen III + 4 CO2 (R03197, EC 4.1.1.37)
S-Adenosyl-L-methionine + Uroporphyrinogen III <=> S-Adenosyl-L-homocysteine + Precorrin 1 (R07237, EC 2.1.1.107)

Pathways
Porphyrin metabolism (map00860)
Metabolic pathways (map01100)
Biosynthesis of secondary metabolites (map01110)
Microbial metabolism in diverse environments (map01120)
Biosynthesis of cofactors (map01240)

Modules
Heme biosynthesis, plants and bacteria, glutamate => heme (M00121)
Siroheme biosynthesis, glutamyl-tRNA => siroheme (M00846)
Heme biosynthesis, animals and fungi, glycine => heme (M00868)
Cobalamin biosynthesis, anaerobic, uroporphyrinogen III => sirohydrochlorin => cobyrinate a,c-diamide (M00924)
Cobalamin biosynthesis, aerobic, uroporphyrinogen III => precorrin 2 => cobyrinate a,c-diamide (M00925)
Heme biosynthesis, bacteria, glutamyl-tRNA => coproporphyrin III => heme (M00926)

Cross-references
CAS: 1976-85-8
PubChem: 4293
KNApSAcK: C00007373
PDB-CCD: UP2[PDBj]
NIKKAJI: J39.044E
